Glycine biosynthesis in Thermus thermophilus (strain ATCC BAA-163 / DSM 7039 / HB27)

Class: Amino-acid biosynthesis

Sub-pathway: glycine from L-serine
Step 1 of 1: Serine hydroxymethyltransferase, gene glyA (TT_C1160), UniProt Q72IH2, EC 2.1.2.1
  (6R)-5,10-methylene-5,6,7,8-tetrahydrofolate + glycine + H2O = (6S)-5,6,7,8-tetrahydrofolate + L-serine [RHEA:15481]
  Cofactors: pyridoxal 5'-phosphate
  Location: Cytoplasm
  Evidence for the pathway: by sequence model
